Fructose and Mannose Metabolism in Homo sapiens
Subsystem of RECON1, a genome-scale metabolic model of Homo sapiens. It holds 16 reactions and 29 genes.

1. Fucokinase (FK), EC 2.7.1.52
   ATP + L-Fucose => ADP + L-Fucose 1-phosphate + H+  (cytosol)
   Genes: FCSK

2. Fucose-1-phosphate guanylyltransferase (F1PGT), EC 2.7.7.30
   L-Fucose 1-phosphate + GTP + H+ <=> GDP-L-fucose + Diphosphate  (cytosol)
   Genes: FPGT

3. Hexokinase (D-mannose:ATP) (HEX4), EC 2.7.1.1, 2.7.1.7
   ATP + D-Mannose => ADP + H+ + D-Mannose 6-phosphate  (cytosol)
   Genes: HK3 or HKDC1 or HK1 or HK1 or HK2 or HK1 or GCK or GCK or HK1 or GCK or HK1

4. Mannose-6-phosphate isomerase (MAN6PI), EC 5.3.1.8
   D-Mannose 6-phosphate <=> D-Fructose 6-phosphate  (cytosol)
   Genes: MPI

5. 6 phosphofructo 2 kinase (PFK26), EC 2.7.1.105
   ATP + D-Fructose 6-phosphate => ADP + D Fructose 2 6 bisphosphate + H+  (cytosol)
   Genes: PFKFB4 or PFKFB3 or PFKFB1 or PFKFB2

6. Fructose 2 6 bisphosphate 2 phosphatase (FBP26), EC 3.1.3.46
   D Fructose 2 6 bisphosphate + H2O => D-Fructose 6-phosphate + Phosphate  (cytosol)
   Genes: PFKFB2 or PFKFB1 or PFKFB3 or FBP1 or FBP2 or PFKFB4

7. Phosphomannomutase (PMANM), EC 5.4.2.8
   D-Mannose 1-phosphate <=> D-Mannose 6-phosphate  (cytosol)
   Genes: PGM2 or PMM2 or PMM1

8. Mannose-1-phosphate guanylyltransferase (GDP) (MAN1PT2), EC 2.7.7.22
   GDP + H+ + D-Mannose 1-phosphate => GDP-D-mannose + Phosphate  (cytosol)
   Genes: GMPPA or GMPPB or GMPPB or GMPPA

9. GDP-D-mannose dehydratase (GMAND), EC 4.2.1.47
   GDP-D-mannose => GDP-4-dehydro-6-deoxy-D-mannose + H2O  (cytosol)
   Genes: GMDS

10. GDP-L-fucose synthase (GFUCS), EC 1.1.1.271
   GDP-4-dehydro-6-deoxy-D-mannose + H+ + NADPH => GDP-L-fucose + NADP+  (cytosol)
   Genes: GFUS

11. D sorbitol reductase (SBTR), EC 1.1.1.72, 1.1.1.19, 1.1.1.21, 1.1.1.2
   D-Glucose + H+ + NADPH => NADP+ + D-Sorbitol  (cytosol)
   Genes: AKR7A2 or AKR1B1 or AKR1A1 or AKR1A1

12. D sorbitol dehydrogenase  D fructose producing (SBTD_D2), EC 1.1.1.14, 1.1.1.15
   NAD+ + D-Sorbitol => D-Fructose + H+ + NADH  (cytosol)
   Genes: SORD

13. Hexokinase (D-fructose:ATP) (HEX7), EC 2.7.1.1, 2.7.1.4
   ATP + D-Fructose => ADP + D-Fructose 6-phosphate + H+  (cytosol)
   Genes: GCK or HK2 or HK1 or HK1 or HKDC1 or HK1 or HK1 or HK3 or GCK or HK1 or GCK

14. Ketohexokinase (KHK), EC 2.7.1.3
   ATP + D-Fructose => ADP + D-Fructose 1-phosphate + H+  (cytosol)
   Genes: KHK or KHK

15. D Fructose 1 phosphate D glyceraldehyde 3 phosphate lyase (FBA2), EC 4.1.2.13
   D-Fructose 1-phosphate <=> Dihydroxyacetone phosphate + D-Glyceraldehyde  (cytosol)
   Genes: ALDOC or ALDOA or ALDOA or ALDOA or ALDOB

16. Triokinase (TRIOK), EC 2.7.1.28
   ATP + D-Glyceraldehyde => ADP + Glyceraldehyde 3-phosphate + H+  (cytosol)

Genes: FPGT, ALDOC, ALDOA, ALDOB, PFKFB2, PFKFB1, PFKFB3, FBP1, FBP2, PFKFB4, FCSK, GFUS, GMDS, HK3, HKDC1, HK1, HK2, GCK, KHK, GMPPA, GMPPB, MPI, PGM2, PMM2, PMM1, SORD, AKR7A2, AKR1B1, AKR1A1